RHEA:20421: maltose-6'-phosphate glucosidase

Enzyme classification: EC 3.2.1.122, maltose-6'-phosphate glucosidase
Equation: alpha-maltose 6'-phosphate + H2O = D-glucose 6-phosphate + D-glucose
Participants:
- alpha-maltose 6'-phosphate [α-maltose 6'-phosphate(2−)]: CHEBI:57478; formula C12H21O14P, charge -2; SMILES O=P([O-])([O-])OC[C@H]1O[C@H](O[C@H]2[C@H](O)[C@@H](O)[C@@H](O)O[C@@H]2CO)[C@H](O)[C@@H](O)[C@@H]1O
- H2O [water]: CHEBI:15377; formula H2O, charge 0; SMILES O
- D-glucose 6-phosphate [D-glucopyranose 6-phosphate(2−)]: CHEBI:61548; formula C6H11O9P, charge -2; SMILES O=P([O-])([O-])OC[C@H]1OC(O)[C@H](O)[C@@H](O)[C@@H]1O
- D-glucose [D-glucopyranose]: CHEBI:4167; formula C6H12O6, charge 0; SMILES OC[C@H]1OC(O)[C@H](O)[C@@H](O)[C@@H]1O
Reaction SMILES (left to right): O=P([O-])([O-])OC[C@H]1O[C@H](O[C@H]2[C@H](O)[C@@H](O)[C@@H](O)O[C@@H]2CO)[C@H](O)[C@@H](O)[C@@H]1O.[H]O[H]>>O=P([O-])([O-])OC[C@H]1OC(O)[C@H](O)[C@@H](O)[C@@H]1O.OC[C@H]1OC(O)[C@H](O)[C@@H](O)[C@@H]1O
Status: approved, chemically balanced.
Gene Ontology function: GO:0050081 maltose-6'-phosphate glucosidase activity
Cross-references: MetaCyc MALTOSE-6-PHOSPHATE-GLUCOSIDASE-RXN; KEGG R00838

Enzymes curated in Swiss-Prot (6 proteins, 5 organisms):
- Klebsiella pneumoniae: aglB, 6-phospho-alpha-glucosidase (Q9AGA6; physiological direction left-to-right; experimental; PMID:11473129)
- Lacticaseibacillus paracasei (strain ATCC 334 / BCRC 17002 / CCUG 31169 / CIP 107868 / KCTC 3260 / NRRL B-441) (Lactobacillus paracasei): LSEI_2684, 6-phospho-alpha-glucosidase 2 (Q034G9); simA, 6-phospho-alpha-glucosidase 1 (Q03C44; experimental; PMID:18310337)
- Bacillus subtilis (strain 168): glvA, Maltose-6'-phosphate glucosidase (P54716)
- Clostridium acetobutylicum (strain ATCC 824 / DSM 792 / JCM 1419 / IAM 19013 / LMG 5710 / NBRC 13948 / NRRL B-527 / VKM B-1787 / 2291 / W): malH, Maltose-6'-phosphate glucosidase MalH (Q97LM4)
- Fusobacterium mortiferum: malH, Maltose-6'-phosphate glucosidase (O06901)

Literature: PMID:17676871, PMID:7730284, PMID:18310337, PMID:11473129
